Organism: Escherichia coli
Category: Metabolite Pathway / Metabolic

Description
Spermidine is formed from decarboxy-SAM and putrescine by catalyzing spermidine synthase (also knowns as polyamine aminopropyltransferase). The source of putrescine is transported from outside of cell by putrescine/spermidine ABC transporter. Decarboxy-SAM comes from S-Adenosylmethionine with catalyzation of adenosylmethionine decarboxylase and cofactors: pyruvic acid and magnesium. The other product of the aminopropyltransferase reaction is S-methyl-5'-thioadenosine (MTA), which can be recycled back to L-methionine in many organisms, but not in E. coli. Inhibition of E. coli adenosylmethionine decarboxylase by spermidine appears to be the most significant regulator of polyamine biosynthesis, probably limiting it when the intracellular spermidine concentration becomes excessive. In E. coli most intracellular spermidine is bound to nucleic acids and phospholipids. (EcoCyc)

Proteins
S-adenosylmethionine decarboxylase proenzyme (speD, P0A7F6); Spermidine/putrescine transport system permease protein potC (potC, P0AFK6); Spermidine/putrescine transport system permease protein potB (potB, P0AFK4); Spermidine synthase (speE, P09158); Spermidine/putrescine import ATP-binding protein PotA (potA, P69874); Spermidine/putrescine-binding periplasmic protein (potD, P0AFK9)

Metabolites
5'-Methylthioadenosine; Adenosine diphosphate; Adenosine triphosphate; Carbon dioxide; Decarboxy-SAM; Hydrogen Ion; Phosphate; Putrescine; S-Adenosylmethionine; Spermidine; Water

Reactions
1. Transport: Putrescine [Periplasmic Space] => Putrescine [Cytosol]; transporter: putrescine/spermidine ABC transporter (potD, potA, potB, potC)
2. Adenosine triphosphate [Cytosol] + Water [Cytosol] => Adenosine diphosphate [Cytosol] + Phosphate [Cytosol] + Hydrogen Ion [Cytosol]
3. Hydrogen Ion + S-Adenosylmethionine => Decarboxy-SAM + Carbon dioxide; catalysed by adenosylmethionine decarboxylase (speD)
4. Decarboxy-SAM + Putrescine => Hydrogen Ion + Spermidine + 5'-Methylthioadenosine; catalysed by Spermidine synthase (speE)
5. Transport: Spermidine [Periplasmic Space] => Spermidine [Cytosol]; transporter: putrescine/spermidine ABC transporter (potD, potA, potB, potC)

Linked pathways
Biotin Metabolism (SMP0000785) via S-Adenosylmethionine

References
PMID 4873311, PMID 3316212, PMID 8202364, PMID 9278503, PMID 2666401, PMID 3526348, PMID 8366082, PMID 1939142, PMID 8905232

Pathway: Spermidine Biosynthesis I (SMP0002054, PW002040)